Reaction: H(+) (MNXM1) [side 1] + ADP (MNXM40333) [side 1] + Phosphatidylglycerophosphate dihexadecanoyl (MNXM734046) [side 2] + phosphate (MNXM9) [side 1] = ATP (MNXM3) [side 1] + Phosphatidylglycerophosphate dihexadecanoyl (MNXM734046) [side 1] + H2O (WATER) [side 1]
Mass and charge balanced. Transport between compartments.
Compounds:
- H(+) (MNXM1; mnx:PROTON), H, charge 1, SMILES [H+]
- ADP (MNXM40333; chebi:456216), C10H12N5O10P2, charge -3, SMILES NC1=NC=NC2=C1N=CN2[C@@H]1O[C@H](COP(=O)([O-])OP(=O)([O-])[O-])[C@@H](O)[C@H]1O
- Phosphatidylglycerophosphate dihexadecanoyl (MNXM734046; seedM:cpd15545)
- phosphate (MNXM9; chebi:43474), HO4P, charge -2, SMILES [H]OP(=O)([O-])[O-]
- ATP (MNXM3; chebi:30616), C10H12N5O13P3, charge -4, SMILES NC1=NC=NC2=C1N=CN2[C@@H]1O[C@H](COP(=O)([O-])OP(=O)([O-])OP(=O)([O-])[O-])[C@@H](O)[C@H]1O
- H2O (WATER; mnx:WATER), H2O, charge 0, SMILES [H]O[H]

The same reaction in each source database:
- ModelSEED: H2O [inside] + ATP [inside] + Phosphatidylglycerophosphate dihexadecanoyl [inside] = ADP [inside] + Phosphate [inside] + H+ [inside] + Phosphatidylglycerophosphate dihexadecanoyl [outside]

Names: phosphatidylglycerophosphate transport via ABC system (n-C16:0, periplasm); PGP160abcpp; phosphatidylglycerophosphate transport via ABC system (n-C16:0)

Source identifiers: ModelSEED rxn09097
MetaNetX MNXR145975
